DUMP biosynthesis in Klebsiella variicola (strain 342) (Klebsiella pneumoniae)

Class: Pyrimidine metabolism

Sub-pathway: dUMP from dCTP (dUTP route)
Step 1 of 2: dCTP deaminase, gene dcd (KPK_1648), UniProt B5XT28, EC 3.5.4.13
  dCTP + H2O + H(+) = dUTP + NH4(+) [RHEA:22680]
  Evidence for the pathway: by sequence model
Step 2 of 2: Deoxyuridine 5'-triphosphate nucleotidohydrolase, gene dut (KPK_0114), UniProt B5XTG3, EC 3.6.1.23
  dUTP + H2O = dUMP + diphosphate + H(+) [RHEA:10248]
  Cofactors: Mg(2+)
  Function: This enzyme is involved in nucleotide metabolism: it produces dUMP, the immediate precursor of thymidine nucleotides and it decreases the intracellular concentration of dUTP so that uracil cannot be incorporated into DNA.
  Evidence for the pathway: by sequence model
